Regulon: RCO1 regulon
Organism: Saccharomyces cerevisiae S288c
Source: YEASTRACT+
Targets: 464 genes: 0 with DNA binding evidence, 464 with expression evidence, 0 with both
Sign: positive means that the factor raises the gene's expression
Systematic name: YMR075W
Product: Rco1p

Microarray analysis - WT vs TF Deletion (indirect evidence; Reimand 2010, PMID 20385592). Strain BY4741; S288C; R1158. Condition: Standard YPD conditions Dataset ewxtracted from The Longhorn Array Database (LAD). Transcription factor gene deletion. Genes positively regulated (386):
PAU8, YBR089W, LYS2, TKL2, GRS1, MRPL36, OPY1, CKS1, RTC2, ARA1, APD1, RIB7, LDH1, GPX2, YPT10, CHK1, RIF1, PPS1, YBR277C, DPB3, PAF1, SAF1, DUG2, KTA1, YCL046W,
MGR1, YCL041C, YCL042W, GLK1, GBP2, SGF29, ILV6, STP22, CWH36, LDB16, SOL2, FUB1, ABP1, GIT1, YCR099C, EMA35, COS7, TIM22, RRI1, GET3, MDH3, RAD59, PBP4, ARP2, MPS1,
RTK1, DIA3, YDL023C, GPD1, YDL012C, YRB1, GCV1, GRX3, BMH2, VBA4, DPB4, INO2, YDR149C, CTH1, ENT5, CPR1, NVJ3, SAS4, CDC1, PLP1, ATC1, AHA1, ADK1, GLO2, PRO1,
GPI11, RSC3, CPR5, HNT2, SKP1, PEX3, UBX5, GPI8, IRC3, RQC1, MRP1, ESC2, SEM1, GRH1, SPS1, PAU10, PCM1, GCN4, GIM4, SMB1, ACA1, CAJ1, TPA1, HMF1, VHR2,
ALD5, RPS24A, YER076C, MET6, RPS8B, NUP157, GLE2, AVT6, OXA1, FAU1, YFL068W, COS4, RPL22B, MDJ1, WWM1, HIS2, PTR3, RPL2A, QCR6, BNA6, EMC4, SUT1, AIM14, YGL159W, CEG1,
SOH1, YGK1, MMS2, MCY1, UGA1, THG1, YGR026W, RPS25A, SCM4, RPL11B, PIL1, CTT1, RTS3, RNR4, YCH1, ADE3, TDA10, CIR1, SER2, TRX2, YGR210C, MIC26, COQ6, FOL2, HUA1,
PAU12, GOS1, ARG4, DOG1, INM1, FSH1, CUP1-1, CUP1-2, PTC7, IRE1, GRE3, CDC12, GGA2, YCK1, CRP1, RPN10, PAU14, AYR1, HIS5, SEC28, RPN2, SER33, MAM33, AGE2, CBR1,
GVP36, TED1, DOT5, URM1, PAU1, ACO2, GON7, ASF1, SPC1, BNA1, MOG1, IME1, TTI2, BAT2, SRY1, YKT6, ELF1, MRP8, OAC1, VPH2, APE1, YKL066W, YET1, PHD1, NFU1,
UGP1, YKL030W, RAM2, CAP1, SFT1, MET14, VPS1, OSH6, MRPL13, FMP46, HIF1, MEU1, YEH2, IZH3, AFB1, SHM2, SIC1, ICT1, YLR101C, YLR108C, ACF2, STM1, CBF5, YLR177W, YLR179C,
SAM1, ENT2, HRD3, SEC13, PNP1, TUB4, CPR6, YLR217W, SEC22, YLR269C, DCS1, NMA1, CHS5, RPS25B, DIC1, YLR349W, NIT3, ILV5, ADE13, VPS38, DCR2, ART10, CST9, PAU4, GTR1,
DAT1, COQ5, GIM5, CFF1, CPR3, BET5, GAL80, GSF2, YOX1, ADI1, ARG7, MOT3, ABF2, IRC21, SDD2, RCO1, YMR075C-A, ADH3, AIP1, UTP15, YMR099C, PKR1, SAS2, DPI35, YMR155W,
AIM36, ALD3, ALD2, ADD37, GCV2, CLN1, SCJ1, ERG8, DSK2, FCP1, GPI12, TDA1, LIP1, UPA2, PRE5, YMR315W, RPD3, ZIM17, PCL1, PDR17, FMP41, YNL134C, DMA2, YNL109W, RHO2,
YNL089C, PYP1, SIS1, TIM23, RCF2, YNR021W, MRPL50, ARC35, RSM19, MSO1, LYS9, BRE5, POP2, ESF2, COS10, PAU6, PAU20, CSS3, VPS68, RPL25, MCH4, ITR2, TPT1, WRS1, RFC4,
SGT2, STI1, CUE5, CDC21, INP53, SER1, HIS3, YOR203W, YOR225W, ISU2, WTM1, MBF1, RPL20B, FRT1, SNX3, SCP1, RPS12, MRS6, NDD1, PAU22, FUM1, MEX67, SSE1, SYH1, ELP4,
RGL1, TIM50, LGE1, PHO85, SWI1, GLN1, ERV2, TIP41, TIF5, SPE3, NOT5, LTP1, BOL3, YAL045C, GCV3, CYC3, MST28, ALG3, YBL077W, ILS1, PIN4, SEC17, COR1, APN2, POP8,
FUS3, PDX3, MRX18, YBR071W, UBC4, MIS1, IST2, RFC5, POL30, GYP6, IMP21

Microarray analysis - WT vs TF Deletion (indirect evidence; Reimand 2010, PMID 20385592). Strain BY4741; S288C; R1158. Condition: Standard YPD conditions Dataset ewxtracted from The Longhorn Array Database (LAD). Transcription factor gene deletion. Genes negatively regulated (78):
FTH1, YBR226C, SSY1, EBS1, YDR222W, PHM6, HXT3, SIT1, FCY21, PTP3, FTR1, HSP12, ZRT1, OLE1, HOP2, YGR139W, CCM1, DUR3, CPR2, FLO5, VTH1, CSS1, PIG2, PRM2, LAA1,
YJL132W, AIM26, PTR2, FLO10, AQY2, FRE8, YLR156W, YLR159W, YLR161W, YLR232W, THI7, YLR297W, YLR366W, INA1, SEN1, VRL1, PLB2, MSS1, RCH1, FET3, YMR090W, NDE1, YMR181C, ZRC1, YMR306C-A,
YMR317W, YNL337W, BOR1, YNL171C, YGP1, AQR1, YNL034W, PUL3, YNR064C, HPF1, FRE7, IZH2, IAH1, YOR186W, THI72, RET1, GPB1, FRE3, YPL216W, RRP12, YPR039W, FHL1, YBL109W, TIP1, PRY1,
NET1, JEM1, YKR035C
